L-arabinose degradation II

5 reactions in ModelSEED biochemistry, ordered through shared intermediates.

1. L-Arabitol:NADP+ 1-oxidoreductase (rxn01291): NADP + L-Lyxitol <=> NADPH + H+ + L-Arabinose. EC 1.1.1.21; dG'0 2.8 +/- 0.8 kcal/mol (openTECR)
2. L-arabinitol:NAD+ 4-oxidoreductase (L-xylulose-forming) (rxn01391): NAD + L-Lyxitol <=> NADH + H+ + L-Lyxulose. EC 1.1.1.12; dG'0 3.5 +/- 1.1 kcal/mol (openTECR)
3. Xylitol:NADP+ 4-oxidoreductase (L-xylulose-forming) (rxn01392): NADP + Xylitol <=> NADPH + H+ + L-Lyxulose. EC 1.1.1.10; dG'0 3.4 +/- 0.8 kcal/mol (openTECR)
4. L-Arabitol:NADP+ 1-oxidoreductase (rxn15241): NADP + L-Lyxitol <=> NADPH + H+ + alpha-L-Arabinose. EC 1.1.1.21; dG'0 6.5 +/- 0.4 kcal/mol (eQuilibrator)
5. alditol:NADP oxidoreductase (rxn25135): NADP + L-Lyxitol <=> NADPH + H+ + L-ARABINOSE. EC 1.1.1.21; dG'0 6.9 +/- 0.3 kcal/mol (eQuilibrator)

Classes: L-arabinose Degradation; Sugar Alcohol Degradation; Sugar Degradation; Sugar Derivative Degradation; Carbohydrate Degradation; Secondary Metabolite Degradation; Degradation/Utilization/Assimilation

Contained in: superpathway of pentose and pentitol degradation